Source: MetaCyc pathway diagram

Processes:
1. S0 + glutathione => GSSH
2. GSSH + 3 H2O + 4 Fe3+ <=> sulfite + 4 Fe2+ + 6 H+ + glutathione
   catalysed by: sulfur:ferric ion oxidoreductase (inhibited by Zn2+ [outer membrane-bounded periplasmic space], Ni2+ [outer membrane-bounded periplasmic space], Co2+ [outer membrane-bounded periplasmic space], Cu2+ [outer membrane-bounded periplasmic space], Pb2+ [outer membrane-bounded periplasmic space])
3. sulfite + 2 Fe3+ + H2O <=> 2 H+ + 2 Fe2+ + sulfate
   catalysed by: sulfite:ferric ion oxidoreductase (sulfite:ferric ion oxidoreductase α subunit, sulfite:ferric ion oxidoreductase β subunit) (inhibited by 2,2'-dipyridyl [plasma membrane], Fe2+ [plasma membrane], tiron [plasma membrane])

Pathway name: sulfur oxidation II (Fe+3-dependent)

Identifier: FESULFOX-PWY
